MNXR193620: reaction in the MetaNetX namespace

Reaction: UDP (MNXM1102128) + beta-D-Man-(1->2)-[alpha-D-Glc-(1->3)]-alpha-D-Man-(1->2)-alpha-D-Man-(1->2)-beta-D-Man-(1->3)-alpha-D-GlcNAc-PP-undecaprenol (MNXM1132691) + H(+) (MNXM1) = beta-D-Man-(1->2)-alpha-D-Man-(1->2)-alpha-D-Man-(1->2)-beta-D-Man-(1->3)-GlcNAc-PP-undecaprenol (MNXM1132504) + UDP-alpha-D-glucose (MNXM1364019)
Mass and charge balanced.
EC numbers: 2.4.1

The same reaction in each source database:
- MetaCyc RXN-22047: UDP-alpha-D-glucose + beta-D-Man-(1->2)-alpha-D-Man-(1->2)-alpha-D-Man-(1->2)-beta-D-Man-(1->3)-GlcNAc-PP-undecaprenol => beta-D-Man-(1->2)-[alpha-D-Glc-(1->3)]-alpha-D-Man-(1->2)-alpha-D-Man-(1->2)-beta-D-Man-(1->3)-alpha-D-GlcNAc-PP-undecaprenol + UDP + H+
